Pathway figure: Jasmonic acid-responsive RRTF1 transcription factor controls DTX18 gene expression in hydroxycinnamic acid amide secretion
Paper: Jasmonic acid-responsive RRTF1 transcription factor controls DTX18 gene expression in hydroxycinnamic acid amide secretion. Jinbo Li, et al. Plant Physiol. 2021 Feb;185(2):369-384. PMC8133619, F7

Caption: A proposed model of the role of ORA59 and RRTF1 in JA/ET and JA-induced HCAAs accumulation. In Arabidopsis plants, infection with necrotrophic pathogens could activate both JA and ET signaling pathways. ACT gene expression and CouAgm biosynthesis were synergistically induced by a combination of JA and ET. JA/ET induced the key positive regulator ORA59 TF, which directly binds to the GCC-box of the ACT gene promoter and activates the ACT gene expression for CouAgm biosynthesis. The transcript of RRTF1 gene is induced only by JA, and RRTF1 TF directly activates CouAgm secretion transporter DTX18 gene expression through binding its target site: GAGCCGGCAG. JA stabilized RRTF1 not only at the transcriptional induction, but also on the de novo synthesized protein. Without JAs, BPM proteins interact with RRTF1, BPM proteins function as substrate adaptors to CUL3-based E3-ligases CUL3BPM, docking of the BPM–RRTF1 complex to the CUL3BPM E3-ligase results in the degradation of RRTF1. However, the molecular mechanism of SA negatively affected ORA59 protein accumulation is unclear. Arrows indicate activation, T-shaped lines indicate inhibition, broken lines indicate that this regulation was not reported to date, and the question mark indicates that unknown factors or pathway. RRTFBS, RRTF1 binding site GAGCCGGCAG.
